MNXR196976: reaction in the MetaNetX namespace

Reaction: tirandamycin F + NADP(+) + H2O = Tirandamycin C + O2 + NADPH
Mass and charge balanced.
Compounds:
- tirandamycin F (MNXM1368545; seedM:cpd33414), C22H28NO6, charge -1, SMILES CC1=C[C@H](O)C2OC1(C)O[C@H]([C@H](C)/C=C(C)/C=C/C(=O)C1=C([O-])CNC1=O)[C@H]2C
- NADP(+) (MNXM5; chebi:58349), C21H25N7O17P3, charge -3, SMILES NC(=O)C1=CC=C[N+]([C@@H]2O[C@H](COP(=O)([O-])OP(=O)([O-])OC[C@H]3O[C@@H](N4C=NC5=C4N=CN=C5N)[C@H](OP(=O)([O-])[O-])[C@@H]3O)[C@@H](O)[C@H]2O)=C1
- H2O (WATER; mnx:WATER), H2O, charge 0, SMILES [H]O[H]
- Tirandamycin C (MNXM169248; chebi:201315), C22H29NO5, charge 0, SMILES CC(C=CC(O)=C1C(=O)CNC1=O)=C[C@@H](C)[C@H]1O[C@@]2(C)O[C@H](CC=C2C)[C@@H]1C
- O2 (MNXM735438; chebi:15379), O2, charge 0, SMILES O=O
- NADPH (MNXM738702; chebi:57783), C21H26N7O17P3, charge -4, SMILES NC(=O)C1=CN([C@@H]2O[C@H](COP(=O)([O-])OP(=O)([O-])OC[C@H]3O[C@@H](N4C=NC5=C4N=CN=C5N)[C@H](OP(=O)([O-])[O-])[C@@H]3O)[C@@H](O)[C@H]2O)C=CC1
EC numbers: 1.14.13.M8

The same reaction in each source database:
- ModelSEED rxn41834: NADPH + O2 + H+ + tirandamycin C = H2O + NADP + tirandamycin F
